Curated chemical-gene interactions, Comparative Toxicogenomics Database (part 3 of 4)
Organism: Homo sapiens

- [Paclitaxel co-treated with the compound] results in decreased expression of TRAF3 mRNA (PMID 29309887)
- [Paclitaxel co-treated with the compound] results in decreased expression of TRAF4 mRNA (PMID 29309887)
- Hydroxychloroquine inhibits the reaction [the compound inhibits the reaction [Galactose results in increased expression of TXNIP protein]] (PMID 29426000)
- the compound inhibits the reaction [Galactose results in increased expression of TXNIP protein] (PMID 29426000)
- [the compound co-treated with Pioglitazone] results in increased expression of ULK1 mRNA (PMID 32589349)
- [the compound co-treated with NVP-BKM120] results in decreased expression of VIM protein (PMID 38479708)
- the compound inhibits the reaction [Aluminum Hydroxide results in decreased expression of WNT5A protein] (PMID 39275926)
- [Paclitaxel co-treated with the compound] results in decreased expression of XBP1 mRNA (PMID 29309887)
- [the compound co-treated with Hydrogen Peroxide] results in decreased activity of XRCC1 protein (PMID 29185360)

Effects on cell and tissue processes:
- the compound results in increased activation of protein kinase activity, in Fibroblasts, Cells, Cultured (PMID 28576465)
- [the compound results in increased activation of protein kinase activity] which results in increased AMP-activated protein kinase activity, in Fibroblasts, Cells, Cultured (PMID 28576465)
- Acetylcysteine inhibits the reaction [[epothilone A co-treated with the compound] results in increased activation of protein kinase B activity], in Hep G2 Cells (PMID 29117515)
- Acetylcysteine inhibits the reaction [[epothilone A co-treated with the compound] results in increased activation of protein kinase B activity], in Ovary, Cell Line, Tumor (PMID 29117515)
- Acetylcysteine inhibits the reaction [the compound results in increased activation of protein kinase B activity], in Hep G2 Cells (PMID 29117515)
- Acetylcysteine inhibits the reaction [the compound results in increased activation of protein kinase B activity], in Ovary, Cell Line, Tumor (PMID 29117515)
- [epothilone A co-treated with the compound] results in increased activation of protein kinase B activity, in Hep G2 Cells (PMID 29117515)
- [epothilone A co-treated with the compound] results in increased activation of protein kinase B activity, in Ovary, Cell Line, Tumor (PMID 29117515)
- the compound results in increased activation of protein kinase B activity, in Hep G2 Cells (PMID 29117515)
- the compound results in increased activation of protein kinase B activity, in Ovary, Cell Line, Tumor (PMID 29117515)
- triciribine inhibits the reaction [[epothilone A co-treated with the compound] results in increased activation of protein kinase B activity], in Ovary, Cell Line, Tumor (PMID 29117515)
- triciribine inhibits the reaction [[epothilone A co-treated with the compound] results in increased activation of protein kinase B activity], in Hep G2 Cells (PMID 29117515)
- triciribine inhibits the reaction [the compound results in increased activation of protein kinase B activity], in Ovary, Cell Line, Tumor (PMID 29117515)
- Cimetidine inhibits the reaction [the compound results in decreased adipose tissue development], in Adipocytes, Cells, Cultured (PMID 20956498)
- the compound results in decreased adipose tissue development, in Adipocytes, Cells, Cultured (PMID 20956498)
- the compound affects ADP biosynthetic process, in Hep G2 Cells (PMID 24687991)
- the compound inhibits the reaction [BMP2 protein results in increased alkaline phosphatase activity], in A549 Cells (PMID 37409753)
- [the compound results in increased positive regulation of protein serine/threonine kinase activity] which results in increased AMP-activated protein kinase activity, in Hep G2 Cells (PMID 33838154)
- [Simvastatin co-treated with the compound] results in increased AMP-activated protein kinase activity, in Prostate, Cell Line, Tumor (PMID 25412314)
- ACSL1 protein inhibits the reaction [MIR19A mRNA promotes the reaction [the compound inhibits the reaction [Oxygen deficiency results in increased apoptotic process]]], in Myocytes, Cardiac, Cell Line (PMID 33476677)
- AKT1 protein modified form inhibits the reaction [[plantamajoside results in increased susceptibility to the compound] which results in increased apoptotic process], in Hep G2 Cells (PMID 35350904)
- AKT1 protein modified form inhibits the reaction [[plantamajoside results in increased susceptibility to the compound] which results in increased apoptotic process], in Liver, Cell Line, Tumor (PMID 35350904)
- the compound inhibits the reaction [Oxygen deficiency results in increased apoptotic process], in Myocytes, Cardiac, Cell Line (PMID 33476677)
- the compound results in increased apoptotic process, in Hep G2 Cells (PMID 35350904)
- the compound results in increased apoptotic process, in Liver, Cell Line, Tumor (PMID 35350904)
- the compound results in increased apoptotic process, in Liver, Cell Line (PMID 37046073)
- MIR19A mRNA promotes the reaction [the compound inhibits the reaction [Oxygen deficiency results in increased apoptotic process]], in Myocytes, Cardiac, Cell Line (PMID 33476677)
- [Paclitaxel co-treated with the compound] results in increased apoptotic process, in HL-60 Cells (PMID 29309887)
- plantamajoside promotes the reaction [the compound results in increased apoptotic process], in Hep G2 Cells (PMID 35350904)
- plantamajoside promotes the reaction [the compound results in increased apoptotic process], in Liver, Cell Line, Tumor (PMID 35350904)
- [plantamajoside results in increased susceptibility to the compound] which results in increased apoptotic process, in Hep G2 Cells (PMID 35350904)
- [plantamajoside results in increased susceptibility to the compound] which results in increased apoptotic process, in Liver, Cell Line, Tumor (PMID 35350904)
- the compound affects ATP biosynthetic process, in Hep G2 Cells (PMID 24687991)
- the compound results in decreased ATP biosynthetic process, in HL-60 Cells (PMID 26036281)
- the compound inhibits the reaction [[Oleic Acid affects autophagy] which results in decreased autolysosome], in Hep G2 Cells (PMID 36592823)
- Chloroquine promotes the reaction [[Simvastatin co-treated with the compound] results in increased autophagosome assembly], in Prostate, Cell Line, Tumor (PMID 25412314)
- [Simvastatin co-treated with the compound] results in increased autophagosome assembly, in Prostate, Cell Line, Tumor (PMID 25412314)
- the compound results in decreased autophagy, in HT29 Cells (PMID 16990266)
- the compound results in increased autophagy, in Hep G2 Cells (PMID 35350904)
- the compound results in increased autophagy, in Liver, Cell Line, Tumor (PMID 35350904)
- plantamajoside inhibits the reaction [the compound results in increased autophagy], in Hep G2 Cells (PMID 35350904)
- plantamajoside inhibits the reaction [the compound results in increased autophagy], in Liver, Cell Line, Tumor (PMID 35350904)
- [Simvastatin co-treated with the compound] results in increased autophagy, in Prostate, Cell Line, Tumor (PMID 25412314)
- the compound inhibits the reaction [BMP2 protein results in increased bone mineralization], in A549 Cells (PMID 37409753)
- AKT1 protein modified form inhibits the reaction [plantamajoside promotes the reaction [the compound results in decreased cell chemotaxis]], in Hep G2 Cells (PMID 35350904)
- AKT1 protein modified form inhibits the reaction [plantamajoside promotes the reaction [the compound results in decreased cell chemotaxis]], in Liver, Cell Line, Tumor (PMID 35350904)
- the compound results in decreased cell chemotaxis, in Hep G2 Cells (PMID 35350904)
- the compound results in decreased cell chemotaxis, in Liver, Cell Line, Tumor (PMID 35350904)
- plantamajoside promotes the reaction [the compound results in decreased cell chemotaxis], in Hep G2 Cells (PMID 35350904)
- plantamajoside promotes the reaction [the compound results in decreased cell chemotaxis], in Liver, Cell Line, Tumor (PMID 35350904)
- the compound promotes the reaction [[alpha-cyano-4-hydroxycinnamate results in increased intracellular pH reduction] which results in increased cell death], in Cell Line, Tumor (PMID 26384349)
- the compound results in increased cell death, in HT29 Cells (PMID 33147367)
- the compound results in decreased cell migration, in Human Umbilical Vein Endothelial Cells (PMID 23653852)
- Buthionine Sulfoximine inhibits the reaction [the compound inhibits the reaction [Cisplatin results in decreased cell population proliferation]], in Esophagus, Cell Line, Tumor (PMID 24886082)
- [copper (II) diacetyl-di(N(4)-methylthiosemicarbazone) co-treated with the compound] results in decreased cell population proliferation, in Esophagus, Cell Line, Tumor (PMID 24886082)
- [glyoxal-bis(4-methylthiosemicarbazonato)copper(II) co-treated with the compound] results in decreased cell population proliferation, in Esophagus, Cell Line, Tumor (PMID 24886082)
- the compound inhibits the reaction [Cisplatin results in decreased cell population proliferation], in Esophagus, Cell Line, Tumor (PMID 24886082)
- the compound results in decreased cell population proliferation, in Esophagus, Cell Line, Tumor (PMID 24886082)
- the compound results in decreased cell population proliferation, in Hep G2 Cells (PMID 26317792, 35350904)
- the compound results in decreased cell population proliferation, in Liver, Cell Line, Tumor (PMID 26317792, 35350904)
- the compound results in decreased cell population proliferation, in HL-60 Cells (PMID 29309887)
- [Paclitaxel co-treated with the compound] results in decreased cell population proliferation, in HL-60 Cells (PMID 29309887)
- plantamajoside promotes the reaction [the compound results in decreased cell population proliferation], in Hep G2 Cells (PMID 35350904)
- plantamajoside promotes the reaction [the compound results in decreased cell population proliferation], in Liver, Cell Line, Tumor (PMID 35350904)
- [plantamajoside results in increased susceptibility to the compound] which results in decreased cell population proliferation, in Hep G2 Cells (PMID 35350904)
- [plantamajoside results in increased susceptibility to the compound] which results in decreased cell population proliferation, in Liver, Cell Line, Tumor (PMID 35350904)
- the compound inhibits the reaction [[INS protein affects cellular calcium ion homeostasis] which results in increased abundance of Calcium], in Hep G2 Cells, Intracellular Space (PMID 36764371)
- ACSL1 protein inhibits the reaction [MIR19A mRNA promotes the reaction [the compound inhibits the reaction [Oxygen deficiency results in decreased cellular metabolic process]]], in Myocytes, Cardiac, Cell Line (PMID 33476677)
- AKT1 protein modified form inhibits the reaction [[plantamajoside results in increased susceptibility to the compound] which results in decreased cellular metabolic process], in Hep G2 Cells (PMID 35350904)
- AKT1 protein modified form inhibits the reaction [[plantamajoside results in increased susceptibility to the compound] which results in decreased cellular metabolic process], in Liver, Cell Line, Tumor (PMID 35350904)
- Chloroquine promotes the reaction [[Simvastatin co-treated with the compound] results in decreased cellular metabolic process], in Prostate, Cell Line, Tumor (PMID 25412314)
- the compound inhibits the reaction [Oxygen deficiency results in decreased cellular metabolic process], in Myocytes, Cardiac, Cell Line (PMID 33476677)
- the compound results in decreased cellular metabolic process, in Thyroid Gland, Cell Line, Tumor (PMID 32589349)
- the compound results in decreased cellular metabolic process, in Prostate, Cell Line, Tumor (PMID 29226720)
- the compound results in decreased cellular metabolic process, in Hep G2 Cells (PMID 29185360)
- the compound results in decreased cellular metabolic process, in Lung, Cell Line, Tumor (PMID 29185360)
- the compound results in decreased cellular metabolic process, in Cell Line, Tumor (PMID 39275926)
- MIR19A mRNA promotes the reaction [the compound inhibits the reaction [Oxygen deficiency results in decreased cellular metabolic process]], in Myocytes, Cardiac, Cell Line (PMID 33476677)
- necrostatin-1 inhibits the reaction [[Simvastatin co-treated with the compound] results in decreased cellular metabolic process], in Prostate, Cell Line, Tumor (PMID 25412314)
- [Pioglitazone co-treated with the compound] results in decreased cellular metabolic process, in Thyroid Gland, Cell Line, Tumor (PMID 32589349)
- [plantamajoside results in increased susceptibility to the compound] which results in decreased cellular metabolic process, in Hep G2 Cells (PMID 35350904)
- [plantamajoside results in increased susceptibility to the compound] which results in decreased cellular metabolic process, in Liver, Cell Line, Tumor (PMID 35350904)
- RIPK3 protein affects the reaction [necrostatin-1 inhibits the reaction [[Simvastatin co-treated with the compound] results in decreased cellular metabolic process]], in Prostate, Cell Line, Tumor (PMID 25412314)
- [Simvastatin co-treated with the compound] results in decreased cellular metabolic process, in Prostate, Cell Line, Tumor (PMID 25412314)
- [Acetylcysteine results in increased cellular oxidant detoxification] inhibits the reaction [[epothilone A co-treated with the compound] results in increased abundance of Reactive Oxygen Species], in Hep G2 Cells (PMID 29117515)
- [Acetylcysteine results in increased cellular oxidant detoxification] inhibits the reaction [[epothilone A co-treated with the compound] results in increased abundance of Reactive Oxygen Species], in Ovary, Cell Line, Tumor (PMID 29117515)
- the compound inhibits the reaction [Tetradecanoylphorbol Acetate results in increased cholesterol biosynthetic process], in THP-1 Cells, Intracellular Space (PMID 29499335)
- the compound inhibits the reaction [[Oleic Acid affects cholesterol metabolic process] which results in increased abundance of Cholesterol], in Hep G2 Cells (PMID 36592823)
- the compound affects detection of oxidative stress, in Cell Line, Tumor (PMID 39275926)
- [the compound affects detection of oxidative stress] which results in decreased abundance of Glutathione, in Cell Line, Tumor (PMID 39275926)
- [the compound affects detection of oxidative stress] which results in decreased abundance of Malondialdehyde, in Cell Line, Tumor (PMID 39275926)
- [the compound co-treated with Hydrogen Peroxide] results in increased detection of oxidative stress, in Hep G2 Cells (PMID 29185360)
- [the compound co-treated with Hydrogen Peroxide] results in increased detection of oxidative stress, in Lung, Cell Line, Tumor (PMID 29185360)
- the compound inhibits the reaction [[Aluminum Hydroxide affects detection of oxidative stress] which results in increased abundance of Glutathione], in Cell Line, Tumor (PMID 39275926)
- the compound inhibits the reaction [[Aluminum Hydroxide affects detection of oxidative stress] which results in increased abundance of Glutathione], in Cell Line, Tumor, Neurons (PMID 39275926)
- the compound inhibits the reaction [[Aluminum Hydroxide affects detection of oxidative stress] which results in increased abundance of Malondialdehyde], in Cell Line, Tumor (PMID 39275926)
- the compound inhibits the reaction [[Aluminum Hydroxide affects detection of oxidative stress] which results in increased abundance of Malondialdehyde], in Cell Line, Tumor, Neurons (PMID 39275926)
- the compound results in decreased detection of oxidative stress, in Liver, Cell Line (PMID 37046073)
- [the compound results in decreased detection of oxidative stress] which results in decreased abundance of Reactive Oxygen Species, in Liver, Cell Line (PMID 37046073)
- the compound results in increased detection of oxidative stress, in Hep G2 Cells (PMID 29185360)
- the compound results in increased detection of oxidative stress, in Lung, Cell Line, Tumor (PMID 29185360)
- [the compound co-treated with Hydrogen Peroxide] results in increased DNA-directed DNA polymerase activity, in Hep G2 Cells (PMID 29185360)
- the compound results in increased DNA-directed DNA polymerase activity, in Hep G2 Cells (PMID 29185360)
- the compound results in increased glomerular filtration, in Cardiovascular System (PMID 8636369)
- [the compound results in decreased gluconeogenesis] which results in decreased chemical synthesis of Glucose, in Hep G2 Cells (PMID 33844015)
- [perfluorooctane sulfonic acid inhibits the reaction [[the compound results in decreased gluconeogenesis] which results in decreased chemical synthesis of Glucose]] which affects glucose homeostasis, in Hep G2 Cells (PMID 33844015)
- the compound inhibits the reaction [[Oleic Acid affects glucose metabolic process] which results in decreased abundance of Glucose], in Hep G2 Cells (PMID 36592823)
- the compound inhibits the reaction [[Oleic Acid affects glucose metabolic process] which results in decreased uptake of 2-(N-(7-nitrobenz-2-oxa-1,3-diazol-4-yl)amino)-2-deoxyglucose], in Hep G2 Cells (PMID 36592823)
- the compound inhibits the reaction [Tetradecanoylphorbol Acetate results in decreased glutathione biosynthetic process], in THP-1 Cells, Cytosol (PMID 29499335)
- the compound inhibits the reaction [Tetradecanoylphorbol Acetate results in decreased glutathione biosynthetic process], in THP-1 Cells, Mitochondria (PMID 29499335)
- [Hydrogen Peroxide co-treated with the compound] results in decreased glutathione peroxidase activity, in Lung, Cell Line, Tumor (PMID 29185360)
- the compound affects glutathione peroxidase activity, in Hep G2 Cells (PMID 29185360)
- [the compound co-treated with Hydrogen Peroxide] results in decreased glutathione peroxidase activity, in Hep G2 Cells (PMID 29185360)
- the compound inhibits the reaction [[INS protein affects glycogen metabolic process] which results in decreased abundance of Glycogen], in Hep G2 Cells (PMID 33651899)
- the compound results in increased glycolytic process, in Esophagus, Cell Line, Tumor (PMID 24886082)
- the compound affects host-mediated regulation of intestinal microbiota composition, in Intestines (PMID 37871735)
- the compound inhibits the reaction [Tetradecanoylphorbol Acetate results in increased lipid biosynthetic process], in THP-1 Cells, Intracellular Space (PMID 29499335)
- the compound inhibits the reaction [cyhalothrin promotes the reaction [Oleic Acid results in increased lipid droplet formation]], in Hepatocytes, Cell Line (PMID 36529352)
- the compound inhibits the reaction [INS protein results in increased lipid droplet formation], in Hep G2 Cells (PMID 36764371)
- the compound inhibits the reaction [Oleic Acid results in increased lipid droplet formation], in Hep G2 Cells (PMID 36592823)
- the compound results in increased lipid droplet formation, in Liver, Cell Line (PMID 37046073)
- the compound inhibits the reaction [[Oleic Acid results in increased lipid oxidation] which results in increased abundance of Malondialdehyde], in Hep G2 Cells (PMID 36592823)
- the compound results in increased macrophage differentiation, in HL-60 Cells (PMID 26036281)
- [the compound co-treated with Glucose deficiency co-treated with Galactose] results in decreased mitochondrial ATP synthesis coupled electron transport, in Hep G2 Cells (PMID 25746382)
- the compound inhibits the reaction [INS protein affects mitochondrion organization], in Hep G2 Cells, Mitochondria (PMID 36764371)
- the compound inhibits the reaction [Oleic Acid affects mitophagy], in Hep G2 Cells (PMID 36592823)
- [[epothilone A co-treated with the compound] results in increased negative regulation of mitotic cell cycle] which results in decreased mitotic G1 phase, in Hep G2 Cells (PMID 29117515)
- [[epothilone A co-treated with the compound] results in increased negative regulation of mitotic cell cycle] which results in decreased mitotic G1 phase, in Ovary, Cell Line, Tumor (PMID 29117515)
- [the compound results in increased mitotic G1/S transition checkpoint signaling] which results in increased mitotic G1 phase, in Hep G2 Cells (PMID 29117515)
- [the compound results in increased mitotic G1/S transition checkpoint signaling] which results in increased mitotic G1 phase, in Ovary, Cell Line, Tumor (PMID 29117515)
- [[Simvastatin co-treated with the compound] results in increased negative regulation of mitotic cell cycle] which results in increased mitotic G1 phase, in Prostate, Cell Line, Tumor (PMID 25412314)
- the compound results in increased mitotic G1/S transition checkpoint signaling, in Hep G2 Cells (PMID 29117515)
- the compound results in increased mitotic G1/S transition checkpoint signaling, in Ovary, Cell Line, Tumor (PMID 29117515)
- [the compound results in increased mitotic G1/S transition checkpoint signaling] which results in decreased mitotic S phase, in Hep G2 Cells (PMID 29117515)
- [the compound results in increased mitotic G1/S transition checkpoint signaling] which results in decreased mitotic S phase, in Ovary, Cell Line, Tumor (PMID 29117515)
- [[epothilone A co-treated with the compound] results in increased negative regulation of mitotic cell cycle] which results in decreased mitotic S phase, in Hep G2 Cells (PMID 29117515)
- [[Simvastatin co-treated with the compound] results in increased negative regulation of mitotic cell cycle] which results in decreased mitotic S phase, in Prostate, Cell Line, Tumor (PMID 25412314)
- the compound results in increased myeloid cell differentiation, in HL-60 Cells (PMID 26036281)
- necrostatin-1 inhibits the reaction [[Simvastatin co-treated with the compound] results in increased necrotic cell death], in Prostate, Cell Line, Tumor (PMID 25412314)
- RIPK3 protein affects the reaction [necrostatin-1 inhibits the reaction [[Simvastatin co-treated with the compound] results in increased necrotic cell death]], in Prostate, Cell Line, Tumor (PMID 25412314)
- [Simvastatin co-treated with the compound] results in increased necrotic cell death, in Prostate, Cell Line, Tumor (PMID 25412314)
- the compound inhibits the reaction [Glucose results in increased negative regulation of apoptotic process], in Hep G2 Cells (PMID 33838154)
- the compound inhibits the reaction [Galactose results in increased negative regulation of ATP biosynthetic process], in Lens, Crystalline, Epithelium, Cell Line (PMID 29426000)
- [the compound co-treated with NVP-BKM120] results in increased negative regulation of cell cycle, in A549 Cells, Lung, Cell Line, Tumor (PMID 38479708)
- the compound inhibits the reaction [Acetylcysteine results in increased negative regulation of cell death], in Hep G2 Cells (PMID 33838154)
- the compound affects negative regulation of cell migration, in Human Umbilical Vein Endothelial Cells, Cells, Cultured (PMID 22246099)
- [the compound co-treated with NVP-BKM120] results in increased negative regulation of cell migration, in A549 Cells, Lung, Cell Line, Tumor (PMID 38479708)

Compound: Metformin (MeSH D008687)
